# Methionine-R-sulfoxide reductase B3 (MSRB3, UniProt Q8IXL7)

Organism: Homo sapiens
Cofactors: Zinc
EC: 1.8.4.-

## Reactions catalysed
L-Methionine + oxidized thioredoxin  => Methionine sulfoxide + reduced thioredoxin

## Function
Catalyzes the reduction of free and protein-bound methionine sulfoxide to methionine. Isoform 2 is essential for hearing.